Automatic matches of the figure's words to Homo sapiens gene names (unchecked): SNAI1, SDC2, CD44, MBTPS1

Caption: Glycocalyx-Snail-MMP signaling axis potentially involved in S1P-induced EMT in cancer. MMPs, matrix metalloproteinases; HSPG, heparan sulfate proteoglycans; HA, hyaluronic acid; CD, cluster of differentiation; S1P, sphingosine-1-phosphate; EMT, epithelial-mesenchymal transition.
Paper: Potential signaling pathway involved in sphingosine-1-phosphate-induced epithelial-mesenchymal transition in cancer. YE ZENG, et al. Oncol Lett. 2016 Jul;12(1):379-382. PMC4907053, F1
Pathway figure: Glycocalyx-Snail-MMP signaling axis potentially involved in S1P-induced EMT in cancer
